Organism: Homo sapiens

Regulation collected from pathway and interaction resources:
1. CAPN1 (Calpain-1 catalytic subunit) acts on [this gene product] [HPRD, HPRD-phos; PMID 12200134]
2. FOSB+JUN complex induces transcription of [this gene product] [ExTRI, NTNU.Curated; PMID 18424262]
3. FOSB+JUNB complex induces transcription of [this gene product] [ExTRI, NTNU.Curated; PMID 18424262]
4. FOSB+JUND complex induces transcription of [this gene product] [ExTRI, NTNU.Curated; PMID 18424262]
5. FOSL1+JUN complex induces transcription of [this gene product] [ExTRI, NTNU.Curated; PMID 18424262]
6. FOSL1+JUNB complex induces transcription of [this gene product] [ExTRI, NTNU.Curated; PMID 18424262]
7. FOSL1+JUND complex induces transcription of [this gene product] [ExTRI, NTNU.Curated; PMID 18424262]
8. FOSL2+JUN complex induces transcription of [this gene product] [ExTRI, NTNU.Curated; PMID 18424262]
9. FOSL2+JUNB complex induces transcription of [this gene product] [ExTRI, NTNU.Curated; PMID 18424262]
10. FOSL2+JUND complex induces transcription of [this gene product] [ExTRI, NTNU.Curated; PMID 18424262]
11. FOS+JUN complex induces transcription of [this gene product] [ExTRI, NTNU.Curated; PMID 18424262]
12. FOS+JUNB complex induces transcription of [this gene product] [ExTRI, NTNU.Curated; PMID 18424262]
13. FOS+JUND complex induces transcription of [this gene product] [ExTRI, NTNU.Curated; PMID 18424262]
14. FOXO1 (Forkhead box protein O1) induces transcription of [this gene product] [TFactS; PMID 15632117]
15. JUN complex induces transcription of [this gene product] [ExTRI, NTNU.Curated; PMID 18424262]
16. JUN (Transcription factor Jun) induces transcription of [this gene product] [NTNU.Curated; PMID 18424262]
17. JUNB complex induces transcription of [this gene product] [ExTRI, NTNU.Curated; PMID 18424262]
18. JUNB+JUND complex induces transcription of [this gene product] [ExTRI, NTNU.Curated; PMID 18424262]
19. JUND complex induces transcription of [this gene product] [ExTRI, NTNU.Curated; PMID 18424262]
20. JUN+JUNB complex induces transcription of [this gene product] [ExTRI, NTNU.Curated; PMID 18424262]
21. JUN+JUND complex induces transcription of [this gene product] [ExTRI, NTNU.Curated; PMID 18424262]
22. hsa-miR-185 targets the mRNA of [this gene product] [miRTarBase; PMID 24070899]
23. Cleavage at Ile152 by CAPN1 [HPRD; PMID 12200134]

Intercellular roles and location: intracellular, receptor

Target: CASP14
Identifier: P31944
Protein name: Caspase-14